Organism: Mus musculus
Source: UbiBrowser, known E3 ligase substrates

Substrates (1):
- Nf2 (neurofibromin 2): PMID 22199232

E3 family: DWD
E3 ubiquitin ligase: Dcaf1 (DDB1 and CUL4 associated factor 1)
